MNXR197596: UDP-alpha-D-glucose:delphinidin-3-O-beta-D-sambubioside 5-O-glucosyltransferase

Reaction: UDP (MNXM1102128) + Delphinidin 5-O-beta-D-glucoside 3-O-beta-D-sambubioside (MNXM1368838) + H(+) (MNXM1) = UDP-alpha-D-glucose (MNXM1364019) + delphinidin 3-O-beta-D-sambubioside (MNXM1368873)
Mass and charge balanced.
Compounds:
- UDP (MNXM1102128; chebi:58223), C9H11N2O12P2, charge -3, SMILES O=C1C=CN([C@@H]2O[C@H](COP(=O)([O-])OP(=O)([O-])[O-])[C@@H](O)[C@H]2O)C(=O)N1
- Delphinidin 5-O-beta-D-glucoside 3-O-beta-D-sambubioside (MNXM1368838; chebi:138820), C32H39O21, charge 1, SMILES OC[C@H]1O[C@@H](OC2=C3C=C(O[C@@H]4O[C@H](CO)[C@@H](O)[C@H](O)[C@H]4O[C@@H]4OC[C@@H](O)[C@H](O)[C@H]4O)C(C4=CC(O)=C(O)C(O)=C4)=[O+]C3=CC(O)=C2)[C@H](O)[C@@H](O)[C@@H]1O
- H(+) (MNXM1; mnx:PROTON), H, charge 1, SMILES [H+]
- UDP-alpha-D-glucose (MNXM1364019; chebi:58885), C15H22N2O17P2, charge -2, SMILES O=C1C=CN([C@@H]2O[C@H](COP(=O)([O-])OP(=O)([O-])O[C@H]3O[C@H](CO)[C@@H](O)[C@H](O)[C@H]3O)[C@@H](O)[C@H]2O)C(=O)N1
- delphinidin 3-O-beta-D-sambubioside (MNXM1368873; chebi:74810), C26H29O16, charge 1, SMILES OC[C@H]1O[C@@H](OC2=CC3=C(C=C(O)C=C3O)[O+]=C2C2=CC(O)=C(O)C(O)=C2)[C@H](O[C@@H]2OC[C@@H](O)[C@H](O)[C@H]2O)[C@@H](O)[C@@H]1O
EC numbers: 2.4.1.295 (anthocyanin 3-O-sambubioside 5-O-glucosyltransferase)

The same reaction in each source database:
- KEGG R10295 (UDP-alpha-D-glucose:delphinidin-3-O-beta-D-sambubioside 5-O-glucosyltransferase): Delphinidin 3-O-beta-D-sambubioside + UDP-glucose <=> Delphinidin 5-O-beta-D-glucoside 3-O-beta-D-sambubioside + UDP
